# GRM1
Organism: Homo sapiens
Protein name: Metabotropic glutamate receptor 1

Ligands in cell-cell communication lists:
EFNB2 (Ephrin-B2): listed by Baccin 2019 (via LIANA), CellTalkDB, Cellinker (via LIANA), ConnectomeDB2025, EMBRACE (via LIANA), LIANA consensus, LRdb, NicheNet v2, OmniPath ligrecextra, Ramilowski 2015, connectomeDB2020, iTALK; plasma membrane ligand; inferred from the human pair; literature supported; PMID 15745950
L-Glutamic acid: listed by MEBOCOST, MetaLinksDB; metabolite receptor; metabolite activation; metabolite binding; score 991; PMID 7957959, 22892214, 33145952
ADORA1 (Adenosine receptor A1): listed by Cellinker (via LIANA)
AGT (Angiotensinogen): listed by NicheNet v1; predicted
AVP (Vasopressin-neurophysin 2-copeptin): listed by NicheNet v1; predicted
CCK (Cholecystokinin): listed by NicheNet v1; predicted
EDN1 (Endothelin-1): listed by NicheNet v1; predicted
EDN2 (Endothelin-2): listed by NicheNet v1; predicted
EDN3 (Endothelin-3): listed by NicheNet v1; predicted
Eicosapentaenoic acid: listed by MetaLinksDB; metabolite binding; score 800
F2 (Prothrombin): listed by NicheNet v1; predicted
FCTD: listed by Pavlicev 2017
GAST (Gastrin): listed by NicheNet v1; predicted
GCG (Pro-glucagon): listed by NicheNet v1; predicted
GHRL (Appetite-regulating hormone): listed by NicheNet v1; predicted
GLS (Glutaminase kidney isoform, mitochondrial): listed by Pavlicev 2017
GLS+SLC17A6: listed by OmniPath ligrecextra; PMID 24155668, 14612154
GLS+SLC17A7: listed by OmniPath ligrecextra; PMID 24155668, 14612154
GLS+SLC17A8: listed by OmniPath ligrecextra; PMID 24155668, 14612154
GLS+SLC1A1: listed by OmniPath ligrecextra; PMID 24155668, 14612154
GLS+SLC1A2: listed by OmniPath ligrecextra; PMID 24155668, 14612154
GLS+SLC1A3: listed by OmniPath ligrecextra; PMID 24155668, 14612154
GLS+SLC1A6: listed by OmniPath ligrecextra; PMID 24155668, 14612154
GLS+SLC1A7: listed by OmniPath ligrecextra; PMID 24155668, 14612154
GLS2 (Glutaminase liver isoform, mitochondrial): listed by Pavlicev 2017
GLS2+SLC17A6: listed by OmniPath ligrecextra; PMID 24155668, 14612154
GLS2+SLC17A7: listed by OmniPath ligrecextra; PMID 24155668, 14612154
GLS2+SLC17A8: listed by OmniPath ligrecextra; PMID 24155668, 14612154
GLS2+SLC1A1: listed by OmniPath ligrecextra; PMID 24155668, 14612154
GLS2+SLC1A2: listed by OmniPath ligrecextra; PMID 24155668, 14612154
GLS2+SLC1A3: listed by OmniPath ligrecextra; PMID 24155668, 14612154
GLS2+SLC1A6: listed by OmniPath ligrecextra; PMID 24155668, 14612154
GLS2+SLC1A7: listed by OmniPath ligrecextra; PMID 24155668, 14612154
GLUD1 (Glutamate dehydrogenase 1, mitochondrial): listed by Pavlicev 2017
GLUD2 (Glutamate dehydrogenase 2, mitochondrial): listed by Pavlicev 2017
GNRH1 (Progonadoliberin-1): listed by NicheNet v1; predicted
GRK2 (G protein-coupled receptor kinase 2): listed by Cellinker (via LIANA)
GRP (Gastrin-releasing peptide): listed by NicheNet v1; predicted
Glu (made or released through GLS+SLC17A6+SLC17A7+SLC17A8): listed by NeuronChatDB; Neurotransmitter
Glutamate (made or released through SLC17A6+GLS): listed by CellPhoneDB v5; Signaling by Glutamate; ligand-receptor
Glutamate (made or released through SLC17A6+GLS2): listed by CellPhoneDB v5; Signaling by Glutamate; ligand-receptor
Glutamate (made or released through SLC17A7+GLS): listed by CellPhoneDB v5; Signaling by Glutamate; ligand-receptor
Glutamate (made or released through SLC17A7+GLS2): listed by CellPhoneDB v5; Signaling by Glutamate; ligand-receptor
Glutamate (made or released through SLC17A8+GLS): listed by CellPhoneDB v5; Signaling by Glutamate; ligand-receptor
Glutamate (made or released through SLC17A8+GLS2): listed by CellPhoneDB v5; Signaling by Glutamate; ligand-receptor
Glutamate (made or released through SLC1A1+GLS): listed by CellPhoneDB v5; Signaling by Glutamate; ligand-receptor
Glutamate (made or released through SLC1A1+GLS2): listed by CellPhoneDB v5; Signaling by Glutamate; ligand-receptor
Glutamate (made or released through SLC1A2+GLS): listed by CellPhoneDB v5; Signaling by Glutamate; ligand-receptor
Glutamate (made or released through SLC1A2+GLS2): listed by CellPhoneDB v5; Signaling by Glutamate; ligand-receptor
Glutamate (made or released through SLC1A3+GLS): listed by CellPhoneDB v5; Signaling by Glutamate; ligand-receptor
Glutamate (made or released through SLC1A3+GLS2): listed by CellPhoneDB v5; Signaling by Glutamate; ligand-receptor
Glutamate (made or released through SLC1A6+GLS): listed by CellPhoneDB v5; Signaling by Glutamate; ligand-receptor
Glutamate (made or released through SLC1A6+GLS2): listed by CellPhoneDB v5; Signaling by Glutamate; ligand-receptor
Glutamate (made or released through SLC1A7+GLS): listed by CellPhoneDB v5; Signaling by Glutamate; ligand-receptor
Glutamate (made or released through SLC1A7+GLS2): listed by CellPhoneDB v5; Signaling by Glutamate; ligand-receptor
HCRT (Hypocretin neuropeptide precursor): listed by NicheNet v1; predicted
L-2-Amino-4-methylenepentanedioic acid: listed by MetaLinksDB; metabolite binding; score 265
L-Arginine: listed by MetaLinksDB; metabolite activation; score 923
L-Aspartic acid: listed by MetaLinksDB; metabolite activation; score 800
L-trans-alpha-Amino-2-carboxycyclopropaneacetic acid: listed by MetaLinksDB; metabolite binding; score 515
MANF (Mesencephalic astrocyte-derived neurotrophic factor): listed by NicheNet v1; predicted
NENF (Neudesin): listed by NicheNet v1; predicted
NMB (Neuromedin-B): listed by NicheNet v1; predicted
NPFF (Pro-FMRFamide-related neuropeptide FF): listed by NicheNet v1; predicted
NTS (Neurotensin/neuromedin N): listed by NicheNet v1; predicted
OXT (Oxytocin-neurophysin 1 proprotein): listed by NicheNet v1; predicted
PMCH (Pro-MCH): listed by NicheNet v1; predicted
PROK1 (Prokineticin-1): listed by NicheNet v1; predicted
QRFP (Orexigenic neuropeptide QRFP): listed by NicheNet v1; predicted
SAA1 (Serum amyloid A-1 protein): listed by NicheNet v1; predicted
SLC17A6+GLS: listed by CellChatDB v2; Glutamate signalling; non-protein signaling; PMID 24155668, 14612154
SLC17A6+GLS2: listed by CellChatDB v2; Glutamate signalling; non-protein signaling; PMID 24155668, 14612154
SLC17A7+GLS: listed by CellChatDB v2; Glutamate signalling; non-protein signaling; PMID 24155668, 14612154
SLC17A7+GLS2: listed by CellChatDB v2; Glutamate signalling; non-protein signaling; PMID 24155668, 14612154
SLC17A8+GLS: listed by CellChatDB v2; Glutamate signalling; non-protein signaling; PMID 24155668, 14612154
SLC17A8+GLS2: listed by CellChatDB v2; Glutamate signalling; non-protein signaling; PMID 24155668, 14612154
SLC1A1+GLS: listed by CellChatDB v2; Glutamate signalling; non-protein signaling; PMID 24155668, 14612154
SLC1A1+GLS2: listed by CellChatDB v2; Glutamate signalling; non-protein signaling; PMID 24155668, 14612154
SLC1A2+GLS: listed by CellChatDB v2; Glutamate signalling; non-protein signaling; PMID 24155668, 14612154
SLC1A2+GLS2: listed by CellChatDB v2; Glutamate signalling; non-protein signaling; PMID 24155668, 14612154
SLC1A3+GLS: listed by CellChatDB v2; Glutamate signalling; non-protein signaling; PMID 24155668, 14612154
SLC1A3+GLS2: listed by CellChatDB v2; Glutamate signalling; non-protein signaling; PMID 24155668, 14612154
SLC1A6+GLS: listed by CellChatDB v2; Glutamate signalling; non-protein signaling; PMID 24155668, 14612154
SLC1A6+GLS2: listed by CellChatDB v2; Glutamate signalling; non-protein signaling; PMID 24155668, 14612154
SLC1A7+GLS: listed by CellChatDB v2; Glutamate signalling; non-protein signaling; PMID 24155668, 14612154
SLC1A7+GLS2: listed by CellChatDB v2; Glutamate signalling; non-protein signaling; PMID 24155668, 14612154
Sulfate: listed by MetaLinksDB; metabolite binding; score 795
TRH (Pro-thyrotropin-releasing hormone): listed by NicheNet v1; predicted
UTS2 (Urotensin-2): listed by NicheNet v1; predicted
UTS2B (Urotensin-2B): listed by NicheNet v1; predicted
XCL1 (Lymphotactin): listed by NicheNet v1; predicted
XCL2 (Cytokine SCM-1 beta): listed by NicheNet v1; predicted